Reaction: nicotinamide ribonucleotide phosphohydrolase
KEGG reaction R02323

## Equation
Nicotinamide D-ribonucleotide + H2O <=> Nicotinamide-beta-riboside + Orthophosphate

## Compounds
H2O (C00001, H2O)
Orthophosphate (C00009, H3PO4)
Nicotinamide D-ribonucleotide (C00455, C11H15N2O8P)
Nicotinamide-beta-riboside (C03150, C11H15N2O5)

## Substrate-product pairs
Nicotinamide D-ribonucleotide / Nicotinamide-beta-riboside (RC00017)

## Pathways
Nicotinate and nicotinamide metabolism (map00760)
Metabolic pathways (map01100)

## Enzymes
5'-nucleotidase (EC 3.1.3.5)
(EC 3.1.3.-)

## Orthologs
5'-nucleotidase (K01081): human NT5C1B-RDH14, NT5C3B, NT5C2, NT5DC4, NT5C, NT5E, NT5C3A, NT5M, NT5C1A, NT5C1B
5'-nucleotidase (nagD, K02566): E. coli umpH
5'/3'-nucleotidase (surE, K03787): Arabidopsis AT1G72880, AT4G14930; E. coli umpG
2',3'-cyclic-nucleotide 2'-phosphodiesterase / 3'-nucleotidase / 5'-nucleotidase (yfkN, K08693)
5'-nucleotidase / UDP-sugar diphosphatase (ushA, K11751): E. coli ushA
IMP and pyridine-specific 5'-nucleotidase (ISN1, K18550): budding yeast ISN1
pyrimidine and pyridine-specific 5'-nucleotidase (SDT1, K18551): budding yeast SDT1; Arabidopsis AT3G62040
5'-nucleotidase (NT5E, CD73, K19970): human NT5E

## Cross-references
RHEA: 30818

## References
Bogan KL et al. Identification of Isn1 and Sdt1 as glucose- and vitamin-regulated nicotinamide mononucleotide and nicotinic acid mononucleotide [corrected] 5'-nucleotidases responsible for production of nicotinamide riboside and nicotinic acid riboside. J Biol Chem 284:34861-9 (2009) PMID:19846558
